Activin Modulates the Transcriptional Response of LBT2 Cells to Gonadotropin-Releasing Hormone and Alters Cellular Proliferation
Activin Modulates the Transcriptional Response of LβT2 Cells to Gonadotropin-Releasing Hormone and Alters Cellular Proliferation. Hao Zhang, et al. Mol Endocrinol. ;20(11):2909-2930. PMC2673912, F8

A, Highest scoring curated pathway regulated by GnRH in the presence of activin (P = 1.5 × 10−6). Black arrows indicate stimulatory interactions; black bars indicate inhibitory interactions. Green arrows indicate decreased expression; red arrows indicate increased expression over the GnRH time course. B, Transcriptional interaction network generated from the combined list of p38MAPK interacting genes (P = 4.1 × 10−26, G score, −41.6). Yellow and white stars on the icons indicated multicomponent complexes or families. Changes in gene expression are indicated by the red arrows (up) or green arrows (down) next to the icon. Known interactions are shown by arrows. Red circles indicate the transcription factors that drive the network. Red spots indicate termination of the network due to the applied one-step filter. Icons used in the network are the same as shown in the legend to . Original network is provided in the .

Automatic matches of the figure's words to Homo sapiens gene names (unchecked): ELK4, EBP, CEBPA, VDR, EGR1, CTNNB1, CREB1, SP1, MAX
Automatic matches of the figure's words to Mus musculus gene names (unchecked): Elk4, Ebp, Rara, Rxra, Cebpa, Vdr, Junb, Egr1, Myc, Ctnnb1, Creb1, Sp1, Max
